ATIC: innate immunity interactions
Curated in InnateDB. Organism: Homo sapiens.

ISG15 physically interacts with ATIC (physical interaction). coimmunoprecipitation, epithelial cell, cervical cancer cell line, PMID 16009940